A biochemical reaction

Equation
1-Alkyl-2-acetyl-sn-glycerol + H2O <=> 1-Alkyl-sn-glycerol + Acetate

Compounds
- H2O (C00001, H2O)
- Acetate (C00033, C2H4O2)
- 1-Alkyl-sn-glycerol (C02773, C3H7O3R)
- 1-Alkyl-2-acetyl-sn-glycerol (C03820, C5H9O4R)

Substrate-product pairs
- 1-Alkyl-sn-glycerol / 1-Alkyl-2-acetyl-sn-glycerol (RC00037)
- Acetate / 1-Alkyl-2-acetyl-sn-glycerol (RC00094)

Name of this reaction: 2-acetyl-1-alkyl-sn-glycerol acetylhydrolase
KEGG reaction R04043

Enzymes
- acetylalkylglycerol acetylhydrolase (EC 3.1.1.71)

Cross-references
- RHEA: 11555
